MNXR119428: reaction in the MetaNetX namespace

Reaction: S-adenosyl-L-homocysteine (MNXM1102167) + Limocitrin (MNXM149058) = S-adenosyl-L-methionine (MNXM1363767) + 3,3',4',5,7-pentahydroxy-8-methoxyflavone (MNXM4311)
Mass and charge balanced.
Compounds:
- S-adenosyl-L-homocysteine (MNXM1102167; chebi:57856), C14H20N6O5S, charge 0, SMILES NC1=NC=NC2=C1N=CN2[C@@H]1O[C@H](CSCC[C@H]([NH3+])C(=O)[O-])[C@@H](O)[C@H]1O
- Limocitrin (MNXM149058; chebi:168450), C17H14O8, charge 0, SMILES COC1=C(O)C=CC(C2=C(O)C(=O)C3=C(O2)C(OC)=C(O)C=C3O)=C1
- S-adenosyl-L-methionine (MNXM1363767; chebi:59789), C15H23N6O5S, charge 1, SMILES C[S+](CC[C@H]([NH3+])C(=O)[O-])C[C@H]1O[C@@H](N2C=NC3=C2N=CN=C3N)[C@H](O)[C@@H]1O
- 3,3',4',5,7-pentahydroxy-8-methoxyflavone (MNXM4311; chebi:58544), C16H11O8, charge -1, SMILES COC1=C(O)C=C(O)C2=C1OC(C1=CC(O)=C(O)C=C1)=C([O-])C2=O
EC numbers: 2.1.1

The same reaction in each source database:
- MetaCyc RXN-15536: S-adenosyl-L-methionine + 3,3',4',5,7-pentahydroxy-8-methoxyflavone => gossypetin 3',8-dimethyl ether + S-adenosyl-L-homocysteine + H+
- ModelSEED rxn45819: S-Adenosyl-L-methionine + 3,3',4',5,7-Pentahydroxy-8-methoxyflavone = S-Adenosyl-homocysteine + H+ + 4',5,7-trihydroxy-3',8-dimethoxyflavonol
